KLRF1: pathway-derived functional interactions
Reactome functional interaction network. Organism: Homo sapiens.

- KLRF1 is functionally linked, without direction, to [same complex, shared input] CLEC2B.